Synaptic versus extrasynaptic NMDA receptor signalling: implications for neurodegenerative disorders
Synaptic versus extrasynaptic NMDA receptor signalling: implications for neurodegenerative disorders. Giles E. Hardingham, et al. Nat Rev Neurosci. ;11(10):682-696. PMC2948541, F3

A. Opposing effects of synaptic vs. extrasynaptic NMDAR signalling on CREB-dependent gene expression. The activation of cyclic-AMP response element binding protein (CREB)-dependent gene expression by synaptic N-methyl-D-aspartate receptor (NMDAR) activity is a multi-step process. CREB must be phosphorylated at serine-133 in order to recruit its coactivator CREB binding protein (CBP) , ; this phosphorylation is mediated by the fast-acting nuclear CaM kinase pathway (A) and the slower acting, longer lasting Ras-ERK1/2 pathway (B) , , , both of which are promoted by activation of synaptic NMDARs CBP is subject to Ca2+-mediated transactivation by nuclear Ca2+ dependent CaM kinase IV , , which phosphorylates CBP at serine-301 (C) . In addition, nuclear translocation of transducer of regulated CREB activity (TORC) is a key step in CREB activation. Synaptic NMDAR-induced Ca2+ signals promote TORC import into the nucleus via calcineurin-dependent dephosphorylation (D) , . TORC acts at least in part by assisting in the recruitment of CBP to CREB (not shown). In contrast to these CREB-activating signals of synaptic NMDARs, extrasynaptic NMDARs suppress CREB activity , through inactivation of the Ras-ERK1/2 pathway (E) and the nuclear translocation of Jacob, which promotes CREB dephosphorylation (F) .B. Opposing effects of synaptic vs. extrasynaptic NMDAR signalling on FOXO-dependent gene expression. Synaptic NMDAR activity suppresses FOXO activity by promoting the Akt-mediated phosphorylation and nuclear export of FOXOs (A) , of which FOXO1 and FOXO3 are the predominant neuronal subtypes. FOXO1 is also regulated transcriptionally by FOXOs and thus signals that cause FOXO export also result in FOXO1 transcription being suppressed. By contrast, bath activation of NMDARs, which also triggers extrasynaptic NMDAR activity, stimulates FOXO nuclear import (B), an event that contributes, through promoting transcription of pro-death genes, to excitotoxic cell death. Synaptic NMDAR activity can exert a long-lasting block on this import signal (C) , the mechanistic basis of which remains unclear.

Possible Homo sapiens genes, matched automatically to the figure's text: CREB3L2, MAPK3, CREB3L4, CREB3L3, MAPK1, CREM, CREB5, ATF1, PPP3R1, CREB3L1, OPN1LW, PPP3CC, ATF2, PPP3CA, PPP3R2, PPP3CB, CREB1, CREB3
